Lipopolysaccharide biosynthesis in Acidovorax ebreus (strain TPSY) (Diaphorobacter sp. (strain TPSY))

Class: Bacterial outer membrane biogenesis

Member: 2-dehydro-3-deoxyphosphooctonate aldolase, gene kdsA (Dtpsy_0914), UniProt B9MEQ6, EC 2.5.1.55
  D-arabinose 5-phosphate + phosphoenolpyruvate + H2O = 3-deoxy-alpha-D-manno-2-octulosonate-8-phosphate + phosphate [RHEA:14053]
  Location: Cytoplasm
  Evidence for the pathway: by sequence model
Member: 3-deoxy-manno-octulosonate cytidylyltransferase, gene kdsB (Dtpsy_1552), UniProt B9MI81, EC 2.7.7.38
  3-deoxy-alpha-D-manno-oct-2-ulosonate + CTP = CMP-3-deoxy-beta-D-manno-octulosonate + diphosphate [RHEA:23448]
  Location: Cytoplasm
  Function: Activates KDO (a required 8-carbon sugar) for incorporation into bacterial lipopolysaccharide in Gram-negative bacteria.
  Evidence for the pathway: by sequence model
